putrescine degradation IV

Organisms with evidence: Arabidopsis thaliana, Pisum sativum
Source: PlantCyc 17.0

Steps:
1. dioxygen + H2O + putrescine => ammonium + hydrogen peroxide + 4-aminobutanal (EC 1.4.3.10; PUTRESCINE-OXIDASE-RXN)
   enzyme: putrescine oxidase [Arabidopsis thaliana], encoded by ATAO1 (AT4G14940); evidence: PMID 9681017. Note: This protein was shown to catalyse the oxidation of a number of diamine and polyamine substrates in the presence of dioxygen, leading to the release of H2O2. The enzyme was expressed in an insect cells heterologous system. Cell extracts were used as assay source. The enzyme was not purified and no enzymatic information is currently available.
   enzyme: putrescine oxidase [Pisum sativum], encoded by DAO1; inhibited by phenylhydrazine (irreversible)
2. 4-aminobutanal <=> 1-pyrroline + H2O (EC 2.6.1.82; RXN-6423; spontaneous)
3. 4-aminobutanal + NAD+ + H2O => 4-aminobutanoate + NADH + 2 H+ (EC 1.2.1.19; AMINOBUTDEHYDROG-RXN)
   enzyme: 4-aminobutyraldehyde dehydrogenase [Arabidopsis thaliana], encoded by ALDH10A9 (AT3G48170); located in peroxisome; evidence: PMID 21053011. Note: ALDH10A9 encodes a protein that can function as a betaine aldehyde dehydrogenase and an aminoaldehyde dehydrogenase in vitro. The C-terminal amino acids of this protein direct GFP to the peroxisome suggesting that ALDH10A9 accumulates in this organelle. ALDH10A9 transcript levels rise in response to ABA, NaCl, chilling, methyl viologen, and dehydration stress. The enzyme can catalyze the formation of 3-aminopropanal in vitro, but there are still questions about whether Arabidopsis thaliana makes this protective compound under natural conditions. ALDH10A9 may be involved in oxidizing aminoaldehydes formed through polyamine metabolism. in planta.
   follows step 1

Genes (3): ATAO1, DAO1, ALDH10A9

Identifier: PWY-2
Pathway class: Putrescine Degradation
Expected taxonomic range: Viridiplantae; Actinomycetota
References: PMID 9681017, 10830482, 8223591

Summary:
General Backround Polyamines (the most common of which are putrescine, spermidine and spermine), a group of positively charged small molecules present in virtually in all living organisms, have been implicated in many biological processes, including binding to nucleic acids, stabilizing membranes, and stimulating several enzymes [PMID 3157043, 4873311, 1409623, 2185470]. Although polyamines are clearly necessary for optimal cell growth, a surplus of polyamines can cause inhibition of growth and protein synthesis [PMID 8223591], and thus a balance is desired between the production and breakdown of polyamines About This Pathway The unique feature of this pathway is the enzyme catalyzing the first step, a H2O2-generating copper-containing amine oxidase that acts upon putrescine.
